TEX2 (testis expressed 2)
Signalling relations curated in SPIKE. Organism: Homo sapiens.

Upstream: MYC activates (+) TEX2 by transcription regulation. MYC putative target genes [Zeller 2006, PMID 17093053]